Signed pathway graph from BioCarta. Organism: Homo sapiens.

AR ligand/Activating receptors is a complex of Activating receptors, AR ligand
AR ligand/Activating receptors activates or gives rise to (+) PI3K; SYK
SYK activates or gives rise to (+) LAT
LAT activates or gives rise to (+) PAK1
Class I MHC/CD94/NKG2 is a complex of CD94/NKG2, Class I MHC
Class I MHC/CD94/NKG2 activates or gives rise to (+) PTPN6
Class I MHC/Ig-superfamily Inhibitory Receptors is a complex of Ig-superfamily Inhibitory Receptors, Class I MHC
Class I MHC/Ig-superfamily Inhibitory Receptors activates or gives rise to (+) PTPN6
PTPN6 inhibits (-) PI3K
PI3K activates or gives rise to (+) VAV1
VAV1 activates or gives rise to (+) RAC1
RAC1 activates or gives rise to (+) PAK1
PAK1 activates or gives rise to (+) MAP2K1
MAP2K1 activates or gives rise to (+) MAPK3
MAPK3 activates or gives rise to (+) IL18
MAPK3 promotes (+) positive regulation of natural killer cell mediated cytotoxicity (process)

Genes (10): AR, IL18, LAT, MAP2K1, MAPK3, PAK1, PTPN6, RAC1, SYK, VAV1

Pathway: ras-independent pathway in nk cell-mediated cytotoxicity